Propionate--CoA ligase (prpE, b0335, UniProt P77495); also called Propionyl-CoA synthetase

Organism: Escherichia coli K-12 MG1655
EC: 6.2.1.17
General function: Involved in catalytic activity
Specific function: Catalyzes the synthesis of propionyl-CoA from propionate and CoA. Also converts acetate to acetyl-CoA but with a lower specific activity

Reactions
Propionic acid + Adenosine triphosphate + Coenzyme A => Propionyl-CoA + Adenosine monophosphate + Pyrophosphate

Metabolites
Adenosine monophosphate; Adenosine triphosphate; Coenzyme A; Propionic acid; Propionyl-CoA; Pyrophosphate

Gene Ontology
Function: acid-thiol ligase activity; catalytic activity; ligase activity; ligase activity, forming carbon-sulfur bonds; propionate-CoA ligase activity
Process: carboxylic acid metabolic process; cellular metabolic process; metabolic process; monocarboxylic acid metabolic process; organic acid metabolic process; oxoacid metabolic process; propionate catabolic process; propionate catabolic process, 2-methylcitrate cycle; propionate metabolic process

References
PMID 9278503, PMID 16738553